Relations of Homo sapiens CPS1 in PathBank, through Pathway Commons
The pairs below are inferred automatically from reactions and complexes. Any citations are for those, not for the pair itself.

CPS1 catalyses a step that follows the step catalysed by ALDH6A1 [PMID 6249820, 7248316, 10947204]; ECHS1; HADHA; HADHB; MAOA [PMID 3996536, 4156831, 6249820, 7248316, 11134050, 11812236]; MAOB [PMID 3996536, 4156831, 6249820, 7248316, 11134050, 16402116]; ME1.